Albonoursin (cpd31163) in ModelSEED biochemistry

formula C15H15N2O2, charge -1, mass 256.1212; SMILES CC(C)/C=c1\[nH]c(=O)/c(=C/c2ccccc2)[n-]c1=O; InChIKey NLSACHDOMFWUBL-JMVBYTIWSA-M

Synonyms: (3Z,6Z)-3-Benzylidene-6-(2-methylpropylidene)piperazine-2,5-dione; (3Z,6Z)-3-benzylidene-6-(2-methylpropylidene)piperazine-2,5-dione; 3-Benzylidene-6-isobutylidene-2,5-dioxopiperazine; cyclo(DeltaLeu-DeltaPhe); cyclo(DeltaPhe-DeltaLeu); cyclo(dehydroleucyl-dehydrophenylalanyl); cyclo(dehydrophenylalanyl-dehydroleucyl)

KEGG C20520; MetaCyc CPD-15208; ChEBI 71609

Formed in:
- O2 + Cyclo[(Z)-alpha,beta-didehydrophenylalanyl-L-leucyl] <=> H2O2 + H+ + Albonoursin (rxn40160)
- 2 O2 + Cyclo(L-leucyl-L-phenylalanyl) => 2 H2O2 + H+ + Albonoursin (rxn40161, EC 1.3.3.13)
- O2 + cyclo[(Z)-alpha,beta-didehydrophenylalanyl-L-leucyl] <=> H2O2 + H+ + Albonoursin (rxn48564)